Organism: Homo sapiens
Source: UniProt tissue, tissue

Members (3):
1. GPD1L, GPR22, PTCD3

Category: Heart tissue